L-valine biosynthesis in Blochmanniella floridana

Class: Amino-acid biosynthesis

Sub-pathway: L-valine from pyruvate
Step 2 of 4: Ketol-acid reductoisomerase (NADP(+)), gene ilvC (Bfl588), UniProt Q7VRM0, EC 1.1.1.86
  (2R)-2,3-dihydroxy-3-methylbutanoate + NADP(+) = (2S)-2-acetolactate + NADPH + H(+) [RHEA:22068]
  (2R,3R)-2,3-dihydroxy-3-methylpentanoate + NADP(+) = (S)-2-ethyl-2-hydroxy-3-oxobutanoate + NADPH + H(+) [RHEA:13493]
  Cofactors: Mg(2+)
  Evidence for the pathway: by sequence model
Step 3 of 4: Dihydroxy-acid dehydratase, gene ilvD (Bfl590), UniProt Q7VRL8, EC 4.2.1.9
  (2R)-2,3-dihydroxy-3-methylbutanoate => 3-methyl-2-oxobutanoate + H2O [RHEA:24809]
  (2R,3R)-2,3-dihydroxy-3-methylpentanoate => (S)-3-methyl-2-oxopentanoate + H2O [RHEA:27694]
  Cofactors: [2Fe-2S] cluster, Mg(2+)
  Function: Functions in the biosynthesis of branched-chain amino acids. Catalyzes the dehydration of (2R,3R)-2,3-dihydroxy-3-methylpentanoate (2,3-dihydroxy-3-methylvalerate) into 2-oxo-3-methylpentanoate (2-oxo-3-methylvalerate) and of (2R)-2,3-dihydroxy-3-methylbutanoate (2,3-dihydroxyisovalerate) into 2-oxo-3-methylbutanoate (2-oxoisovalerate), the penultimate precursor to L-isoleucine and L-valine, respectively.
  Evidence for the pathway: by sequence model
